Organism: Streptomyces griseus subsp. griseus (strain JCM 4626 / CBS 651.72 / NBRC 13350 / KCC S-0626 / ISP 5235)

Sub-pathway: 5-amino-1-(5-phospho-D-ribosyl)imidazole-4-carboxamide from 5-amino-1-(5-phospho-D-ribosyl)imidazole-4-carboxylate
Step 1 of 2: Phosphoribosylaminoimidazole-succinocarboxamide synthase, gene purC (SGR_3862), UniProt B1VR40, EC 6.3.2.6
  5-amino-1-(5-phospho-D-ribosyl)imidazole-4-carboxylate + L-aspartate + ATP = (2S)-2-[5-amino-1-(5-phospho-beta-D-ribosyl)imidazole-4-carboxamido]succinate + ADP + phosphate + 2 H(+) [RHEA:22628]
  Evidence for the pathway: by sequence model

Pathway: IMP biosynthesis via de novo pathway (purine metabolism) in Streptomyces griseus subsp. griseus (strain JCM 4626 / CBS 651.72 / NBRC 13350 / KCC S-0626 / ISP 5235).
